Organism: Homo sapiens
Source: HGNC, mainclass

Members (2):
- GABBR1, GABBR2

Category: Gamma-aminobutyric acid type B receptor subunits